An enzyme

## Reaction
- UDP-alpha-D-xylose + kaempferol = UDP + kaempferol 3-O-beta-D-xyloside

## Reactions in KEGG
- UDP-D-xylose + Kaempferol <=> UDP + Kaempferol 3-O-beta-D-xyloside (R10609)

## Substrates
- UDP-alpha-D-xylose; kaempferol

## Products
- UDP; kaempferol 3-O-beta-D-xyloside

The enzyme described above: kaempferol 3-O-xylosyltransferase
EC 2.4.2.56
Class: Transferases > Glycosyltransferases > Pentosyltransferases
Systematic name: UDP-alpha-D-xylose:kaempferol 3-O-D-xylosyltransferase
Also called: F3XT; UDP-D-xylose:flavonol 3-O-xylosyltransferase; flavonol 3-O-xylosyltransferase

## Comment
- The enzyme from the plant Euonymus alatus also catalyses the 3-O-D-xylosylation of other flavonols (e.g. quercetin, isorhamnetin, rhamnetin, myricetin, fisetin) with lower activity.

## History
- EC 2.4.2.56 created 2013

## References
- Ishikura N and Yang ZQ. UDP-D-xylose: flavonol 3-O-xylosyltransferase from young leaves of Euonymus alatus f. ciliato-dentatus. Z Naturforsch C: Biosci 46:1003-1010 (1991)
